UGCG, UDP-glucose ceramide glucosyltransferase (Homo sapiens)
============================================================

Lipid-related gene in the LIPID MAPS Proteome Database (LMP001666). Gene ID 7357. UniProt Q16739.

Synonyms: GCS; GLCT1
Map Location: 9q31
EC Number: 2.4.1.80
Summary: Glycosphingolipids (GSLs) are a group of membrane components that contain lipid and sugar moieties. They are present in essentially all animal cells and are believed to have important roles in various cellular processes. UDP-glucose ceramide glucosyltransferase catalyzes the first glycosylation step in glycosphingolipid biosynthesis. The product, glucosylceramide, is the core structure of more than 300 GSLs. UGCG is widely expressed and transcription is upregulated during keratinocyte differentiation. [provided by RefSeq, Oct 2009]
Catalytic Activity: UDP-glucose + N-acylsphingosine = UDP + D- glucosyl-N-acylsphingosine.
Function: Catalyzes the first glycosylation step in glycosphingolipid biosynthesis, the transfer of glucose to ceramide. May also serve as a "flippase".
Pathway: Lipid metabolism; sphingolipid metabolism.
Similarity: Belongs to the glycosyltransferase 2 family.
Subcellular Location: Golgi apparatus membrane ; Multi-pass membrane protein .
Tissue Specificity: Found in all tissues examined.
KEGG pathways: Sphingolipid metabolism
Reactome pathways: Glycosphingolipid metabolism
GO function: ceramide glucosyltransferase activity (TAS)
GO process: epidermis development (TAS); glucosylceramide biosynthetic process (TAS); glycosphingolipid biosynthetic process (TAS); glycosphingolipid metabolic process (TAS); small molecule metabolic process (TAS); sphingolipid metabolic process (TAS)
GO component: Golgi membrane (TAS); integral component of membrane (IEA); membrane (TAS)
Domains: Ceramide glucosyltransferase; Nucleotide-diphospho-sugar transferases